bifunctional β-cystathionase, PLP-dependent and regulator of maltose regulon (Protein malY, malY, UniProt P23256)

Organism: Escherichia coli K-12
EC: 4.4.1.8
Copies in the complex: 2

Function
Involved in transferase activity. Acts as a beta-cystathionase and as a repressor of the maltose regulon.

Reactions catalysed
L-Cystathionine => Hydrogen Ion + Homocysteine + 2-aminoprop-2-enoate
L-Cysteine => Hydrogen Ion + Hydrogen sulfide + 2-Aminoacrylic acid